HSPA6 (Homo sapiens): relations recorded in Comparative Toxicogenomics Database
Gene-to-gene relations here were derived automatically, often by joining two papers through a shared chemical. They need not mean that one gene acts on the other.

HSPA6 has its expression controlled by HOXB13 [PMID 31878059]; MAP2K4 [PMID 15978632]; MIR184 [PMID 35690295]; NOG [PMID 27188386]; NQO1 [PMID 21034357]; RGS2 [PMID 34170685].
HSPA6 has its state changed by AQP7 [PMID 11972053, 32406909]; AQP9 [PMID 11972053, 19341753, 32406909]; AS3MT [PMID 28537708, 32406909]; CTSL [PMID 23968587, 32406909]; GSTO1 [PMID 16930657, 32406909]; PNP [PMID 12928150, 19248796, 32406909]; SLCO1B1 [PMID 16479312, 32406909].
HSPA6 is affected by 1,3-benzothiazole-2-thiol [PMID 23999411]; 1,4-phenylenediamine [PMID 23999411]; 1-chloro-2,4-dinitrobenzene [PMID 16314067, 23999411]; 1-fluoro-2,4-dinitrobenzene [PMID 23999411]; 17beta-estradiol [PMID 16029874, 17404688, 20106945]; 2,6-dichloroindophenol [PMID 21034357]; 2-bromo-2-(bromomethyl)pentanedinitrile [PMID 23999411]; 2-palmitoylglycerol [PMID 37199045]; 3,3',5,5'-tetrabromobisphenol A [PMID 36126549]; 3,4-dichloroaniline [PMID 24172598]; 4,4'-sulfonyldiphenol [PMID 31601247]; 4-(ethoxymethylene)-2-phenyloxazol-5-one [PMID 23999411]; 4-nitrobenzyl bromide [PMID 23999411]; 5-aza-2'-deoxycytidine [PMID 19194470]; 5-azacytidine [PMID 19194470]; Arsenic Trioxide [PMID 15978632, 19364129, 19417148, 24356939]; Aurin [PMID 25477506]; Copper [PMID 20971185, 24690739, 25167922]; D-penicillamine [PMID 22843330]; Delta(9)-tetrahydrocannabinol [PMID 16039398]; Diallyl sulfide [PMID 36758788]; Glyphosate [PMID 31295307]; Lactic Acid [PMID 23999411, 30851411]; Licochalcone B [PMID 33647349]; N-methyl-4-phenylpyridinium [PMID 24675778].
HSPA6 is affected by Polystyrenes [PMID 25102311]; Silver [PMID 26014281, 26551752, 28959546]; Zinc deficiency [PMID 16870260, 18593933]; acrylamide [PMID 32763439]; all-trans-retinoic acid [PMID 23724009]; ammonium hexachloroplatinate [PMID 19110044]; anthra[1,9-cd]pyrazol-6(2H)-one [PMID 15978632]; antimycin A [PMID 33512557]; arsenite(3-) [PMID 16132727, 32406909]; benzo[a]pyrene [PMID 27901495, 32234424]; bisphenol A [PMID 16029874, 36126549]; boron nitride [PMID 30644070]; bortezomib [PMID 15509775, 17898295, 20977926]; butan-1-ol [PMID 29432896]; butanal [PMID 26079696]; cadmium atom [PMID 21120746, 21172416, 22562489, 28115653, 31738976, 33559965 and 1 more]; cadmium dichloride [PMID 30998937]; cadmium sulfate [PMID 12064557]; cannabidiol [PMID 26504004]; carbaryl [PMID 27829164]; celastrol [PMID 25477506]; chloropicrin [PMID 26352163]; cinnamaldehyde [PMID 23999411]; cinnamyl alcohol [PMID 23999411]; cisplatin [PMID 19561079, 21603599, 27392435].
HSPA6 is affected by copper(II) chloride [PMID 17211630]; copper(II) oxide [PMID 22077320, 24343273]; copper(II) sulfate [PMID 15287566, 19549813]; crocidolite asbestos [PMID 18687144, 25351596]; crotonaldehyde [PMID 20471460, 24849683]; cyclosporin A [PMID 20106945, 25562108, 27989131]; cytarabine [PMID 19194470]; deguelin [PMID 33512557]; desferrioxamine B [PMID 35690295]; diallyl trisulfide [PMID 34995734]; diazinon [PMID 24356939]; dieldrin [PMID 31068361]; diethyl maleate [PMID 33545341]; dihydroxyacetone [PMID 32506039]; diquat [PMID 21172416]; disulfiram [PMID 24690739]; dopamine [PMID 24675778]; dorsomorphin [PMID 27188386]; elesclomol [PMID 18723479]; ethanol [PMID 23378141]; eugenol [PMID 23999411]; formaldehyde [PMID 17938736, 20655997]; glycerol [PMID 23999411]; glyoxal [PMID 23999411]; hexamethylene diisocyanate [PMID 19110044].
HSPA6 is affected by hydrogen peroxide [PMID 12414654]; indirubin-3'-monoxime [PMID 18958680]; iron dichloride [PMID 35984750]; isoeugenol [PMID 23999411]; ivermectin [PMID 32959892]; leflunomide [PMID 28988120]; lipopolysaccharide [PMID 22777745]; menadione [PMID 12414654]; mercury dichloride [PMID 15287566]; methyl methanesulfonate [PMID 23649840]; methylarsonous acid [PMID 23876855]; methylisothiazolinone [PMID 31629900]; methylmercury chloride [PMID 24356939, 28001369, 31878059]; methylmercury compound [PMID 22129749]; naphthoquinone [PMID 23811387]; nickel atom [PMID 24768652, 25583101]; nickel dichloride [PMID 15287566]; nickel sulfate [PMID 16314067]; niclosamide [PMID 36318118]; o-anisidine [PMID 28089782]; ochratoxin A [PMID 29098329]; organoselenium compound [PMID 25167922]; p-chloromercuribenzoic acid [PMID 27188386]; paracetamol [PMID 21420995]; pentanal [PMID 26079696].
HSPA6 is affected by perfluorooctanoic acid [PMID 25868421, 36326898]; phorbol 13-acetate 12-myristate [PMID 18958680, 24849683]; picoxystrobin [PMID 33512557]; progesterone [PMID 17404688]; pyrimidifen [PMID 33512557]; quartz [PMID 27917503]; quercetin [PMID 19207037]; quercitrin [PMID 25193878]; sertraline [PMID 24865413]; silicon dioxide [PMID 22300531, 23806026, 25351596, 25895662, 27917503]; silver molecular entity [PMID 32447489]; silver(1+) nitrate [PMID 22831968]; sodium arsenite [PMID 1742734, 10544156, 12760830, 16966095, 23876855, 25266719]; sodium dodecyl sulfate [PMID 23999411]; sulindac sulfide [PMID 16184548]; sunitinib [PMID 31533062]; tanespimycin [PMID 31370342]; tebufenpyrad [PMID 33512557]; tert-butyl hydroperoxide [PMID 12414654, 35690295]; thimerosal [PMID 16870260]; thiostrepton [PMID 22321511]; thiram [PMID 23999411]; titanium dioxide [PMID 23825117]; trimellitic anhydride [PMID 19110044]; troglitazone [PMID 19140230, 19631733].
HSPA6 is affected by urethane [PMID 28818685]; valproic acid [PMID 29154799]; zinc dichloride [PMID 16870260]; zinc molecular entity [PMID 24035972]; zinc pyrithione [PMID 19809895, 21424779]; zoledronic acid [PMID 28871336].
HSPA6 is in a complex with G3BP1.